Ethyl acetate extract of Wenxia Changfu Formula inhibits the carcinogenesis of lung adenocarcinoma by regulating PI3K-AKT signaling pathway
The ethyl acetate extract of Wenxia Changfu Formula inhibits the carcinogenesis of lung adenocarcinoma by regulating PI3K-AKT signaling pathway. Lei Wang, et al. Sci Rep. 2023;13:4715. PMC10033682, F4

Compound-target-pathway network. Blue circle, red triangle, yellow square represent target, compound and pathway, respectively. Edge indicates the interaction.

Text mining of the figure suggests these Homo sapiens genes: ALDH2, MMP14, AHR, BACE1, MGA, PTPRF, CBR1, SAE1, ADK, DRD2, ABCG2, GSK3B, EGFR, DRD4, PIM1, CXCR1, XDH, BCL2, MMP2, MCL1, MMP1, ESR1, FLT3, GSK3A, MMP9, NOX4, SHBG, CDK1, CCR4
Text mining of the figure suggests these Mus musculus genes: Aldh2, Mmp14, Ahr, Bace1, Mga, Ptprf, Cbr1, Sae1, Adk, Drd2, ras, Abcg2, Gsk3b, Egfr, Drd4, Pim1, Cxcr1, Xdh, Bcl2, Mmp2, Mcl1, Esr1, Flt3, Gsk3a, Mmp9, Nox4, Shbg, Cdk1, Ccr4
